MNXR119872: reaction in the MetaNetX namespace

Reaction: Dehydrohistidyltryptophyldiketopiperazine (MNXM1100738) + dimethylallyl diphosphate (MNXM132) = (4E)-4-(1H-Imidazol-5-ylmethylidene)-9-(2-methylbut-3-en-2-yl)-2,5,16-triazatetracyclo[7.7.0.02,7.010,15]hexadeca-10,12,14-triene-3,6-dione (MNXM1100969) + diphosphate (MNXM11)
Mass and charge balanced.
Compounds:
- Dehydrohistidyltryptophyldiketopiperazine (MNXM1100738; chebi:182170), C17H15N5O2, charge 0, SMILES O=C1NC(CC2=CNC3=C2C=CC=C3)C(=O)N/C1=C/C1=CN=CN1
- dimethylallyl diphosphate (MNXM132; chebi:57623), C5H9O7P2, charge -3, SMILES CC(C)=CCOP(=O)([O-])OP(=O)([O-])[O-]
- (4E)-4-(1H-Imidazol-5-ylmethylidene)-9-(2-methylbut-3-en-2-yl)-2,5,16-triazatetracyclo[7.7.0.02,7.010,15]hexadeca-10,12,14-triene-3,6-dione (MNXM1100969; chebi:182411), C22H23N5O2, charge 0, SMILES C=CC(C)(C)C12CC3C(=O)N/C(=C/C4=CN=CN4)C(=O)N3C1NC1=C2C=CC=C1
- diphosphate (MNXM11; chebi:33019), HO7P2, charge -3, SMILES [H]OP(=O)([O-])OP(=O)([O-])[O-]
EC numbers: 2.5.1; 2.5.1.-

The same reaction in each source database:
- KEGG R12439: Dehydrohistidyltryptophyldiketopiperazine + Dimethylallyl diphosphate <=> Roquefortine C + Diphosphate
- MetaCyc RXN-16127: dehydrohistidyltryptophyldiketopiperazine + prenyl diphosphate => roquefortine C + diphosphate
- ModelSEED rxn41966: DMAPP + DHTD = PPi + H+ + roquefortine C
